IMP biosynthesis via de novo pathway in Bordetella avium (strain 197N)

Class: Purine metabolism

Sub-pathway: N(2)-formyl-N(1)-(5-phospho-D-ribosyl)glycinamide from N(1)-(5-phospho-D-ribosyl)glycinamide (formate route)
Step 1 of 1: Formate-dependent phosphoribosylglycinamide formyltransferase, gene purT (BAV3113), UniProt Q2KUD7, EC 6.3.1.21
  N(1)-(5-phospho-beta-D-ribosyl)glycinamide + formate + ATP => N(2)-formyl-N(1)-(5-phospho-beta-D-ribosyl)glycinamide + ADP + phosphate + H(+) [RHEA:24829]
  Function: Involved in the de novo purine biosynthesis. Catalyzes the transfer of formate to 5-phospho-ribosyl-glycinamide (GAR), producing 5-phospho-ribosyl-N-formylglycinamide (FGAR). Formate is provided by PurU via hydrolysis of 10-formyl-tetrahydrofolate.
  Evidence for the pathway: by sequence model

Sub-pathway: 5-amino-1-(5-phospho-D-ribosyl)imidazole from N(2)-formyl-N(1)-(5-phospho-D-ribosyl)glycinamide
Step 2 of 2: Phosphoribosylformylglycinamidine cyclo-ligase, gene purM (BAV0723), UniProt Q2KX26, EC 6.3.3.1
  2-formamido-N(1)-(5-O-phospho-beta-D-ribosyl)acetamidine + ATP = 5-amino-1-(5-phospho-beta-D-ribosyl)imidazole + ADP + phosphate + H(+) [RHEA:23032]
  Location: Cytoplasm
  Evidence for the pathway: by sequence model
